Reaction: C22966 + H2O <=> C22967 + Unsaturated fatty acid
KEGG reaction R13395

[Equation]
C22966 + H2O <=> C22967 + Unsaturated fatty acid

[Compounds]
  H2O (C00001, H2O)
  C22966 (C22966, C48H85N4O47P4R(R1)(R2))
  C22967 (C22967, C47H86N4O46P4(R1)(R2))
  Unsaturated fatty acid (C22969, CHO2R)

[Substrate-product pairs]
  C22966 / C22967 (RC00037)

[Pathways]
  Glycosylphosphatidylinositol (GPI)-anchor biosynthesis (map00563)
  Metabolic pathways (map01100)

[Enzymes]
  (EC 3.1.1.-)

[Orthologs]
  post-GPI attachment to proteins factor 3 (PGAP3, PER1, K23553): human PGAP3; budding yeast PER1; Arabidopsis AT1G16560, AT5G62130

[Comment]
  GPI-specific phospholipase A2

[References]
  Kinoshita T and Fujita M. Biosynthesis of GPI-anchored proteins: special emphasis on GPI lipid remodeling. J Lipid Res 57:6-24 (2016) PMID:26563290
